Aberrant Metabolism as Inductor of Epigenetic Changes in Breast Cancer: Therapeutic Opportunities
Aberrant Metabolism as Inductor of Epigenetic Changes in Breast Cancer: Therapeutic Opportunities. Jossimar Coronel-Hernández, et al. Front Oncol. 2021;11:676562. PMC8531643, F1

Therapeutic targets of tumor metabolism. Tumor cells have a high glycolytic rate and overexpress key enzymes of glucose metabolism. Several drugs have been used in preclinical trials to test their effectiveness, such as 2DG, a glucose analog whose metabolic product (2-DG-P) is unable to be metabolized, therefore inhibiting glycolysis. Oxamic acid is a competitive inhibitor of LDHA, an enzyme overexpressed in breast cancer cells; the result of this inhibition is lower levels of lactate, a critical oncometabolite for cell migration and tumor progression. In tumor cells, approximately 90% of glucose is metabolized to lactate; to replenish the deficit of carbon molecules, there is an increase in glutamine metabolism. The ASCT2 transporter is overexpressed in breast cancer; glutamine is metabolized in the cytosol to glutamate and subsequently transported to the mitochondrial matrix and incorporated into TCA in the form of α-KG. The antitumor effect of two glutamine analogs (6-diazo-5-oxa-L-norleucine and Aza-L-serine) has been shown. Acetyl-CoA is a central molecule in metabolism as it participates in catabolic (glycolysis and beta-oxidation) and anabolic reactions (lipogenesis, steroid synthesis, acetylcholine synthesis, etc.). In addition to this crucial role in cellular metabolism, Acetyl-CoA is the sole donor of acetyl groups for the acetylation of proteins and particularly histones. Histone acetylation is catalyzed by histone acetyltransferases (HATs), whereas removal of the acetyl group is mediated by histone deacetylases (HDACs). It has been shown that short-chain fatty acids such as valproic acid and butyrate, among others, can inhibit HDACs. Increased levels of acetyl-CoA promote fatty acid synthesis associated with FASN overexpression. Different inhibitors of the key enzyme in fatty acid synthesis have been used (C75, C93, and orlistat, among others), which are inhibitors of the thioesterase domain of fatty acid synthase (FASN). The epigenetic mechanism classically described is DNA methylation. The pathway that supplies methyl groups for both DNA methylation and histone and protein methylation is the one-carbon (1C) pathway metabolism, in which two distinct pathways, the folate and methionine cycle, converge, resulting in the product S-adenosylmethionine. The epigenetic mechanism classically described is DNA methylation. While no inhibitors of these metabolic pathways have been identified, several molecules have been used to inhibit the activity of enzymes involved in DNA methylation (DNMT1, DNMT3/B).

Automatic matches of the figure's words to Homo sapiens gene names (unchecked): DNMT1, DNMT3A, JMJD4, MTOR, SUV39H1, CDH1, FASN
Automatic matches of the figure's words to Mus musculus gene names (unchecked): Dnmt1, Dnmt3a, Jmjd4, mct1, Mtor, Suv39h1, Cdh1, Fasn, ac
